DARS2 (Homo sapiens): relations recorded in Comparative Toxicogenomics Database
Pathway Commons computed the links between genes from records about chemicals. Many just mean that two genes share a chemical or a treatment in the cited papers.

DARS2 is affected by (-)-epigallocatechin 3-gallate [PMID 22079256]; 17beta-estradiol [PMID 19167446]; 2-methylcholine [PMID 21179406]; 4,4'-sulfonyldiphenol [PMID 34186270]; Bisphenol B [PMID 34186270]; CGP 52608 [PMID 28238834]; Cuprizon [PMID 34122009]; Enterolactone [PMID 19167446]; FR900359 [PMID 37730182]; N(alpha)-methyl-L-tryptophan [PMID 31054353]; acrolein [PMID 32699268]; all-trans-retinoic acid [PMID 33167477]; alpha-pinene [PMID 32699268]; aristolochic acid A [PMID 33212167]; atrazine [PMID 22378314]; benzatropine [PMID 34122009]; bisphenol A [PMID 33376534, 34186270]; butanal [PMID 26079696]; cobalt dichloride [PMID 19320972, 19376846]; copper(II) sulfate [PMID 19549813]; cosmetic [PMID 33325755]; coumestrol [PMID 19167446]; cyclosporin A [PMID 25562108]; doxorubicin [PMID 29803840]; flame retardant [PMID 33325755].
DARS2 is affected by ivermectin [PMID 32959892]; lipopolysaccharide [PMID 31059760]; nickel atom [PMID 23195993]; ozone [PMID 32699268]; paracetamol [PMID 25704631, 29067470, 31059760, 33387578]; perfluorooctanoic acid [PMID 26879310, 33325755]; phytoestrogen [PMID 33325755]; plasticiser [PMID 33325755]; potassium chromate [PMID 22079256]; sunitinib [PMID 31533062]; valproic acid [PMID 23179753, 25979313, 29501571]; volatile organic compound [PMID 32699268].
DARS2 is in a complex with RORA.